2,5,2',5'-tetrachlorobiphenyl
Oryctolagus cuniculus, Comparative Toxicogenomics Database, MeSH C009407

2,5,2',5'-tetrachlorobiphenyl results in increased activity of protein:
- RYR1 (PMID 16411661)
